A drug group

Name of this drug group: Budipine
KEGG drug group DG00866

Members:
- D07306  Budipine (INN)
- D07589  Budipine hydrochloride

Comment:
- ATC code: N04BX03
